4alpha-carboxy,4beta,14alpha-dimethyl-9beta,19-cyclo-5alpha-cholest-24-en-3beta-ol (cpd23640) in ModelSEED biochemistry

formula C30H47O3, charge -1, mass 456.0; SMILES CC(C)=CCC[C@@H](C)[C@H]1CC[C@@]2(C)[C@@H]3CC[C@@H]4C5(CC[C@H](O)[C@@]4(C)C(=O)[O-])CC35CC[C@]12C; InChIKey GHMALMMXVUBOFV-HILGRQLYSA-M

Synonyms: (3beta,4alpha)-3-hydroxy-9,19-cyclolanost-24-en-28-oic acid; 9,19-cyclolanost-24-en-28-oic acid, 3-hydroxy-, (3beta,4alpha)-

MetaCyc CPD-12919

Formed in:
- NADH + O2 + 4alpha-formyl,4beta,14alpha-dimethyl-9beta,19-cyclo-5alpha-cholest-24-en-3beta-ol + FERRICYTOCHROME-B5 <=> H2O + NAD + 4alpha-carboxy,4beta,14alpha-dimethyl-9beta,19-cyclo-5alpha-cholest-24-en-3beta-ol + FERROCYTOCHROME-B5 (rxn22258, EC 1.14.13.-)
- O2 + H+ + 4alpha-formyl,4beta,14alpha-dimethyl-9beta,19-cyclo-5alpha-cholest-24-en-3beta-ol + 2 FERROCYTOCHROME-B5 <=> H2O + 4alpha-carboxy,4beta,14alpha-dimethyl-9beta,19-cyclo-5alpha-cholest-24-en-3beta-ol + 2 FERRICYTOCHROME-B5 (rxn42911)
- 3 O2 + 5 H+ + Cycloartenol + 6 FERROCYTOCHROME-B5 <=> 4 H2O + 4alpha-carboxy,4beta,14alpha-dimethyl-9beta,19-cyclo-5alpha-cholest-24-en-3beta-ol + 6 FERRICYTOCHROME-B5 (rxn47713)
Consumed in:
- NAD + 4alpha-carboxy,4beta,14alpha-dimethyl-9beta,19-cyclo-5alpha-cholest-24-en-3beta-ol <=> NADH + CO2 + 4alpha,14alpha-dimethyl-9beta,19-cyclo-5alpha-cholest-24-en-3-one (rxn22259, EC 1.1.1.-)